EC 3.2.1.165: exo-1,4-beta-D-glucosaminidase (BRENDA) (part 2 of 2)
Reaction: hydrolysis of chitosan or chitosan oligosaccharides to remove successive D-glucosamine residues from the non-reducing termini

Protein in Penicillium sp. IB-37-2A: studied in [Aktuganov 2019]
Substrates and products in Penicillium sp. IB-37-2A: 4-nitrophenyl N,N'-diacetyl-beta-D-chitobioside + H2O -> ? [Aktuganov 2019]; beta-glucan + H2O -> ? (13.6% activity compared to soluble chitosan) [Aktuganov 2019]; colloidal chitin + H2O -> D-glucosamine + ? (deacetylation degree 80-85%, 6.4% activity compared to soluble chitosan) [Aktuganov 2019]; glycol chitosan + H2O -> D-glucosamine + ? (631.3% activity compared to soluble chitosan) [Aktuganov 2019]; laminarin + H2O -> ? (21.5% activity compared to soluble chitosan) [Aktuganov 2019]; no activity with carboxymethyl cellulose, cellulose, xylan and galactomannan [Aktuganov 2019]; soluble chitosan + H2O -> D-glucosamine + ? (deacetylation degree 80-85%, 100% activity) [Aktuganov 2019]
Metals and ions in Penicillium sp. IB-37-2A: Ca2+ (124% activity at 10 mM) [Aktuganov 2019]; Mg2+ (123.3% activity at 1 mM) [Aktuganov 2019]
Activators (+) in Penicillium sp. IB-37-2A: PEG 3000 (105.4% activity at 1 mM) [Aktuganov 2019]; Triton X-100 (110% activity at 1 mM) [Aktuganov 2019]; Tween-80 (115% activity at 10 mM) [Aktuganov 2019]; Urea (112% activity at 1 mM) [Aktuganov 2019]
Inhibitors (-) in Penicillium sp. IB-37-2A: Ag+ (complete inhibition at 1 mM) [Aktuganov 2019]; Cu2+ (complete inhibition at 10 mM) [Aktuganov 2019]; Fe2+ (82.5% residual activity at 10 mM) [Aktuganov 2019]; Hg2+ (complete inhibition at 1 mM) [Aktuganov 2019]; Ni2+ (40.5% residual activity at 10 mM) [Aktuganov 2019]; SDS (54% residual activity at 10 mM) [Aktuganov 2019]; Urea (90.4% residual activity at 10 mM) [Aktuganov 2019]; Zn2+ (36.5% residual activity at 10 mM) [Aktuganov 2019]
Specific activity in Penicillium sp. IB-37-2A: 0.121 µmol/min/mg (culture filtrate, at pH 4.0 and 50°C) [Aktuganov 2019]; 5.643 µmol/min/mg (after 46.6fold purification, at pH 4.0 and 50°C) [Aktuganov 2019]
Subunits in Penicillium sp. IB-37-2A: x * 41000, SDS-PAGE [Aktuganov 2019]
pH range in Penicillium sp. IB-37-2A: 4 [Aktuganov 2019]
Temperature optimum in Penicillium sp. IB-37-2A: 50-55 °C [Aktuganov 2019]
pI in Penicillium sp. IB-37-2A: 4.9 (isoelectric focusing) [Aktuganov 2019]
pH stability in Penicillium sp. IB-37-2A: 3-8 (the enzyme demonstrates high pH stability at pH 3.0-8.0, and it loses more than 50% of its original activity at pH values above 8.0) [Aktuganov 2019]
Thermal stability in Penicillium sp. IB-37-2A: 55 °C (the enzyme demonstrates high temperature stability at 30-55°C and is almost inactive at 65°C) [Aktuganov 2019]
Purification in Penicillium sp. IB-37-2A: ultrafiltration, affinity sorption on colloidal chitosan and hydrophobic chromatography on phenyl-Sepharose CL 4B [Aktuganov 2019]
Names used in Penicillium sp. IB-37-2A: beta-GlcNase [Aktuganov 2019]; exo-beta-1.4-glucosaminidase [Aktuganov 2019]; exo-chitosanase [Aktuganov 2019]

Protein in Thermococcus kodakarensis: glmA (Q76HN4) [Tanaka 2003, Mine 2017]
Substrates and products in Thermococcus kodakarensis: 4-methylumbelliferyl beta-D-glucoside + H2O -> 4-methylumbelliferol + D-glucose [Tanaka 2003]; chitobiose + H2O -> D-glucosamine [Tanaka 2003]; chitohexaose + H2O -> D-glucosamine (at the early stages of the reaction, chitohexaose is converted to D-glucosamine and chitopentaose) [Tanaka 2003]; chitopentaose + H2O -> D-glucosamine (at the early stages of the reaction, chitopentaose is converted to D-glucosamine and chitotetraose) [Tanaka 2003]; chitotetraose + H2O -> D-glucosamine (at the early stages of the reaction, chitotetraose is converted to D-glucosamine and chitotriose) [Tanaka 2003]; chitotriose + H2O -> D-glucosamine [Tanaka 2003]; chitobiose + H2O -> 2 D-glucosamine [Mine 2017]
KM in Thermococcus kodakarensis: 0.0778 mM for chitopentaose (pH 6.0, 80°C) [Tanaka 2003]; 0.27 mM for chitotriose (pH 6.0, 80°C) [Tanaka 2003]; 0.295 mM for chitotetraose (pH 6.0, 80°C) [Tanaka 2003]; 0.365 mM for chitohexaose (pH 6.0, 80°C) [Tanaka 2003]; 1.37 mM for chitobiose (pH 6.0, 80°C) [Tanaka 2003]
Variants in Thermococcus kodakarensis: D178N (inactive) [Mine 2017]; E179Q (the mutant shows 3% of wild type activity) [Mine 2017]; E306Q (the mutant shows 40% of wild type activity) [Mine 2017]; E347Q (inactive) [Mine 2017]
Subunits in Thermococcus kodakarensis: dimer (2 * 86000, SDS-PAGE) [Tanaka 2003]
Molecular weight in Thermococcus kodakarensis: 86000 Da (2 * 86000, SDS-PAGE) [Tanaka 2003]; 193000 Da (gel filtration) [Tanaka 2003]
pH optimum in Thermococcus kodakarensis: 6 [Tanaka 2003]
Temperature optimum in Thermococcus kodakarensis: 80 °C [Tanaka 2003]
Temperature range in Thermococcus kodakarensis: 37-100 °C (37°C: about 20% of maximal activity, 100°C: about 20% of maximal activity) [Tanaka 2003]
Cloning in Thermococcus kodakarensis: expression in Escherichia coli BL21 [Tanaka 2003]; expressed in Escherichia coli Rosetta (DE3)pLysS cells [Mine 2017]
Purification in Thermococcus kodakarensis: recombinant enzyme [Tanaka 2003]; Ni-NTA column chromatography, HiTrap Q column chromatography and Superdex 200 gel filtration [Mine 2017]
Names used in Thermococcus kodakarensis: exo-beta-D-glucosaminidase [Tanaka 2003, Mine 2017]; GlmA [Mine 2017]

Protein in Penicillium sp.: studied in [Uchida 1997]
Substrates and products in Penicillium sp.: chitohexaitol + H2O -> D-glucosamine + ? (89% of the activity with chitopentaitol) [Uchida 1997]; chitopentaitol + H2O -> D-glucosamine + ? [Uchida 1997]; chitosan + H2O -> D-glucosamine + ? (soluble chitosan, powdered chitosan and colloidal chitosan) [Uchida 1997]; chitotetraitol + H2O -> D-glucosamine + ? (97% of the activity with chitopentaitol) [Uchida 1997]; chitotriitol + H2O -> D-glucosamine + ? (85% of the activity with chitopentaitol) [Uchida 1997]; glycol chitosan + H2O -> D-glucosamine + ? [Uchida 1997]; the enzyme catalyzes transglycosylation reaction on chitobiose and chitotriose [Uchida 1997]
Specific activity in Penicillium sp.: 39.66 µmol/min/mg [Uchida 1997]
Source tissue in Penicillium sp.: culture filtrate [Uchida 1997]
Subunits in Penicillium sp.: monomer (1 * 110000, SDS-PAGE) [Uchida 1997]
Molecular weight in Penicillium sp.: 110000 Da (1 * 110000, SDS-PAGE) [Uchida 1997]; 125000 Da (gel filtration) [Uchida 1997]
pH optimum in Penicillium sp.: 4 [Uchida 1997]
Temperature optimum in Penicillium sp.: 60 °C [Uchida 1997]
pI in Penicillium sp.: 7.4 [Uchida 1997]
pH stability in Penicillium sp.: 3-7 (stable) [Uchida 1997]
Thermal stability in Penicillium sp.: 50 °C (stable below) [Uchida 1997]
Application in Penicillium sp.: synthesis (enzymatic formation of chitooligosaccharides by transglycosylation) [Uchida 1997]
Names used in Penicillium sp.: exo-beta-D-glucosaminidase [Uchida 1997]

Protein in Aspergillus flavus: studied in [Ji 2003]
Substrates and products in Aspergillus flavus: chitobiose + H2O -> D-glucosamine [Ji 2003]; chitohexaose + H2O -> D-glucosamine (chitohexaose is hydrolyzed to chitopentaose and D-glucosamine at the initial stage of the reaction. The final product is D-glucosamine) [Ji 2003]; chitopentaose + H2O -> D-glucosamine [Ji 2003]; chitosan + H2O -> D-glucosamine + ? [Ji 2003]; chitotetraose + H2O -> D-glucosamine [Ji 2003]; chitotriose + H2O -> D-glucosamine [Ji 2003]; glycol chitosan + H2O -> ? [Ji 2003]
Specific activity in Aspergillus flavus: 1167 µmol/min/mg [Ji 2003]
Source tissue in Aspergillus flavus: culture filtrate [Ji 2003]
Subunits in Aspergillus flavus: monomer (1 * 45000, SDS-PAGE) [Ji 2003]
Molecular weight in Aspergillus flavus: 45000 Da (gel filtrration) [Ji 2003]
pH optimum in Aspergillus flavus: 5 [Ji 2003]
pH range in Aspergillus flavus: 4-6 (pH 4.0: about 55% of maximal activity, pH 6.0: about 60% of maximal activity) [Ji 2003]
Temperature optimum in Aspergillus flavus: 50 °C [Ji 2003]
Temperature range in Aspergillus flavus: 30-60 °C (30°C: about 70% of maximal activity, 60°C: about 45% of maximal activity) [Ji 2003]
pH stability in Aspergillus flavus: 3.5-7 (37°C, 15 min, more than 50% of initial activity remains) [Ji 2003]
Thermal stability in Aspergillus flavus: 50 °C (15 min, stable below) [Ji 2003]; 60 °C (15 min, about 80% loss of activity) [Ji 2003]

Protein in Talaromyces funiculosus: studied in [Matsumura 1999]
Substrates and products in Talaromyces funiculosus: chitobiose + H2O -> D-glucosamine [Matsumura 1999]; chitosan + H2O -> D-glucosamine + ? (only D-glucosamine is produced after prolonged hydrolysis) [Matsumura 1999]; chitotetraose + H2O -> D-glucosamine [Matsumura 1999]; chitotriitol + H2O -> D-glucosamine [Matsumura 1999]; chitotriose + H2O -> chitobiose + D-glucosamine [Matsumura 1999]; the enzyme also catalyzes transglycosylation reactions [Matsumura 1999]
KM in Talaromyces funiculosus: 0.15 mM for chitotetraose [Matsumura 1999]; 0.96 mM for chitotriose [Matsumura 1999]; 1.4 mM for chitobiose [Matsumura 1999]
Specific activity in Talaromyces funiculosus: 41.2 µmol/min/mg [Matsumura 1999]
Localisation in Talaromyces funiculosus: extracellular [Matsumura 1999]
Source tissue in Talaromyces funiculosus: culture filtrate [Matsumura 1999]
Subunits in Talaromyces funiculosus: x * 108000, SDS-PAGE [Matsumura 1999]
Molecular weight in Talaromyces funiculosus: 108000 Da (x * 108000, SDS-PAGE) [Matsumura 1999]
pH optimum in Talaromyces funiculosus: 4 (substrate: chitosan) [Matsumura 1999]
Temperature optimum in Talaromyces funiculosus: 60-70 °C (substrate: chitosan) [Matsumura 1999]
Names used in Talaromyces funiculosus: exo-beta-D-GlcNase [Matsumura 1999]

Protein in Purpureocillium lilacinum: studied in [Chao 2013]
Reaction and mechanism in Purpureocillium lilacinum: hydrolysis of chitosan or chitosan oligosaccharides to remove successive D-glucosamine residues from the non-reducing termini (two-step mechanism and transglycosylation of the retaining glycoside hydrolase forming a glycosyl-enzyme intermediate) [Chao 2013]
Substrates and products in Purpureocillium lilacinum: chitobiose + H2O -> glucosamine + glucosamine ((GlcN)6 is sequentially cleaved into GlcN5,GlcN4, GlcN3, GlcN2, and GlcN, glucosamine is the final product) [Chao 2013]; chitohexaose + H2O -> chitopentaose + glucosamine ((GlcN)6 is sequentially cleaved into GlcN5,GlcN4, GlcN3, GlcN2, and GlcN, glucosamine is the final product) [Chao 2013]; chitopentaose + H2O -> chitotetraose + glucosamine ((GlcN)6 is sequentially cleaved into GlcN5,GlcN4, GlcN3, GlcN2, and GlcN, glucosamine is the final product) [Chao 2013]; chitotetraose + H2O -> chitotriose + glucosamine ((GlcN)6 is sequentially cleaved into GlcN5,GlcN4, GlcN3, GlcN2, and GlcN, glucosamine is the final product) [Chao 2013]; chitotriose + H2O -> chitobiose + D-glucosamine ((GlcN)6 is sequentially cleaved into GlcN5,GlcN4, GlcN3, GlcN2, and GlcN, glucosamine is the final product) [Chao 2013]; the enzyme cleaves the beta-1->4-glycosidic bonds between GlcN-GlcN and GlcN-GlcNAc but not between GlcNAc-GlcN or GlcNAc-GlcNAc, cleavage of GlcN-GlcNAc, a partially acetylated chitooligomer mixture, overview. The purified enzyme displays high activity toward chitosan and (GlcN)6. No significant activity with N-carboxymethyl chitosan, or chitin, also synthetic p-nitrophenyl-beta-D-glucosaminide is not hydrolyzed. Chitosan with higher deacetylation degrees is hydrolyzed more efficiently than chitosan with lower deacetylation values. Substrate specifiicty analysis using massspectrometry. Paecilomyces exo-beta-D-GlcNase can accelerate the hydrolysis of p-nitrophenyl-beta-D-N-acetylglucosaminide, p-nitrophenyl-beta-D-N,N'-diacetylchitobioside, and p-nitrophenyl-beta-D-N-acetylgalactosaminide to release the corresponding sugar [Chao 2013]
Expression in Purpureocillium lilacinum: up-regulated (the enzyme is induced by chitosan) [Chao 2013]
Source tissue in Purpureocillium lilacinum: mycelium [Chao 2013]
Molecular weight in Purpureocillium lilacinum: 95000 Da [Chao 2013]
pH optimum in Purpureocillium lilacinum: 6 [Chao 2013]
Temperature optimum in Purpureocillium lilacinum: 45 °C [Chao 2013]
Purification in Purpureocillium lilacinum: native enzyme by cation-exchange chromatography from chitosan-grown cells [Chao 2013]
Names used in Purpureocillium lilacinum: exo-beta--D-GlcNase [Chao 2013]; exo-beta-D-glucosaminidase [Chao 2013]

Protein in Pyrococcus horikoshii: studied in [Mine 2017]
Substrates and products in Pyrococcus horikoshii: chitobiose + H2O -> 2 D-glucosamine [Mine 2017]
Variants in Pyrococcus horikoshii: D180N (inactive) [Mine 2017]; E181Q (the mutant shows 10% of wild type activity) [Mine 2017]; E181Q (the mutant shows 15% of wild type activity) [Mine 2017]; E349Q (inactive) [Mine 2017]
Crystal structure in Pyrococcus horikoshii: in complex with D-glucosamine, sitting drop vapor diffusion method, using in 100 mM Tris-HCl (pH 8.5) and 20% (w/v) polyethylene glycol 1000 [Mine 2017]
Cloning in Pyrococcus horikoshii: expressed in Escherichia coli Rosetta (DE3)pLysS cells [Mine 2017]
Purification in Pyrococcus horikoshii: Ni-NTA column chromatography, HiTrap Q column chromatography and Superdex 200 gel filtration [Mine 2017]
Names used in Pyrococcus horikoshii: exo-beta-D-glucosaminidase [Mine 2017]; GlmA [Mine 2017]

Protein in Photobacterium profundum SS9: studied in [Honda 2011]; VV2739 (Q6LUT2) [Honda 2016]
Substrates and products in Photobacterium profundum SS9: 4-nitrophenyl beta-D-glucoside + H2O -> 4-nitrophenol + beta-D-glucose [Honda 2011]; cellobiose + H2O -> ? [Honda 2011]; cellopentaose + H2O -> ? [Honda 2011]; cellotriose + H2O -> ? [Honda 2011]; the enzyme fails to release a reducing sugar from avicel and carboxylmethyl cellulose [Honda 2011]; alpha-D-glucosaminyl fluoride + D-glucosamine -> chitobiose + fluoride [Honda 2016]; chitobiose + H2O -> ? [Honda 2016]

Protein in Trichoderma reesei PC-3-7: studied in [Nogawa 1998]; gls93 (Q4R1C4) (precursor) [Ike 2006]
Substrates and products in Trichoderma reesei PC-3-7: chitohexaose + H2O -> D-glucosamine (cleaved to chitopentaose and glusosamine in the initial stage of the reaction) [Nogawa 1998]; chitopentaose + H2O -> D-glucosamine [Nogawa 1998]; chitosan + H2O -> ? (the exo-beta-D-glucosaminidase cleaves the glycosidic link of either GlcN-beta(1,4)-GlcN or GlcN-beta(1,4)-GlcNAc) [Nogawa 1998]; p-nitrophenyl-beta-D-N-acetylglucosaminide + H2O -> p-nitrophenol + beta-D-N-acetylglucosamine [Nogawa 1998]; chitopentaose + H2O -> ? (cleaved to chitotetraose and glucosamine in the initial stage of the reaction) [Ike 2006]

Protein in Aspergillus sp.: csx (C3U4R9) [Li 2009]
Substrates and products in Aspergillus sp.: chitosan + H2O -> D-glucosamine + ? (100% activity with 95% deacetylated chitosan, 88% activity with 83% deacetylated chitosan, 80% activity with 70% deacetylated chitosan, and 68% activity with 60% deacetylated chitosan) [Li 2009]; no hydrolysis of colloid chitin and carboxymethylcellulose [Li 2009]
Cloning in Aspergillus sp.: the His-tagged enzyme His-csx is expressed in Escherichia coli BL21(DE3) cells [Li 2009]
Purification in Aspergillus sp.: Ni-NTA column chromatography and ultrafiltration [Li 2009]
Names used in Aspergillus sp.: csx (recombinant enzyme) [Li 2009]; exo-beta-D-glucosaminidase [Li 2009]

Protein in Penicillium decumbens: screening of natural sources and isolation and identification of Penicillium decumbens strain CFRNT15 with exo-beta-D-glucosaminidase activity [Nidheesh 2015]
Natural substrates and products in Penicillium decumbens: the enzyme acts on beta-1,4-linkage of chitosan from its non-reducing end and produces D-glucosamine as the exclusive end product [Nidheesh 2015]
Substrates and products in Penicillium decumbens: preparation of alpha-chitin and chitosan from shrimp processing raw byproducts [Nidheesh 2015]
Source tissue in Penicillium decumbens: solid substrate fermentation for enhanced enzyme production, optimized conditions for maximal enzyme production are 22°C, 75% w/w moisture, 120 h fermentation, 5.0% w/w chitosan, 0.05% w/w CaCl2, 0.5% w/w MgSO4, and 15.1% w/v inoculum [Nidheesh 2015]
pH optimum in Penicillium decumbens: 5.6 [Nidheesh 2015]
Temperature optimum in Penicillium decumbens: 42 °C [Nidheesh 2015]
Names used in Penicillium decumbens: exo-beta-D-glucosaminidase [Nidheesh 2015]

Protein in Penicillium sp. AF9-P-112: studied in [Uchida 1997]
Substrates and products in Penicillium sp. AF9-P-112: chitohexaitol + H2O -> D-glucosamine + ? (89% of the activity with chitopentaitol) [Uchida 1997]; chitopentaitol + H2O -> D-glucosamine + ? [Uchida 1997]; chitosan + H2O -> D-glucosamine + ? (soluble chitosan, powdered chitosan and colloidal chitosan) [Uchida 1997]; chitotetraitol + H2O -> D-glucosamine + ? (97% of the activity with chitopentaitol) [Uchida 1997]; the enzyme catalyzes transglycosylation reaction on chitobiose and chitotriose [Uchida 1997]

Protein in Talaromyces funiculosus KY616: studied in [Matsumura 1999]
Substrates and products in Talaromyces funiculosus KY616: chitobiose + H2O -> D-glucosamine [Matsumura 1999]; chitosan + H2O -> D-glucosamine + ? (only D-glucosamine is produced after prolonged hydrolysis) [Matsumura 1999]; chitotetraose + H2O -> D-glucosamine [Matsumura 1999]; chitotriitol + H2O -> D-glucosamine [Matsumura 1999]; the enzyme also catalyzes transglycosylation reactions [Matsumura 1999]

Protein in Aspergillus flavus IAM2044: studied in [Ji 2003]
Substrates and products in Aspergillus flavus IAM2044: chitobiose + H2O -> D-glucosamine [Ji 2003]; chitohexaose + H2O -> D-glucosamine (chitohexaose is hydrolyzed to chitopentaose and D-glucosamine at the initial stage of the reaction. The final product is D-glucosamine) [Ji 2003]; chitopentaose + H2O -> D-glucosamine [Ji 2003]; chitosan + H2O -> D-glucosamine + ? [Ji 2003]; glycol chitosan + H2O -> ? [Ji 2003]

Protein in Aspergillus fumigatus S-26: studied in [Jung 2006]
Substrates and products in Aspergillus fumigatus S-26: chitobiose + H2O -> D-glucosamine [Jung 2006]; chitoheptaose + H2O -> D-glucosamine + chitohexaose (products at an early stage of reaction) [Jung 2006]; chitohexaose + H2O -> D-glucosamine + chitopentaose (chitohexaose is hydrolyzed to chitopentaose and D-glucosamine at the initial stage of the reaction. The final product is D-glucosamine) [Jung 2006]; chitopentaose + H2O -> D-glucosamine + chitotetraose (products at an early stage of reaction) [Jung 2006]; no degradation of cellulose and starch. The exo-beta-D-glucosaminidase exhibits transglycosylation activity, resulting in the one-residue elongated oligomers [Jung 2006]

Protein in Aspergillus fumigatus IIT-004: studied in [Sinha 2016]
Natural substrates and products in Aspergillus fumigatus IIT-004: chitosan + H2O -> D-glucosamine + ? [Sinha 2016]
Substrates and products in Aspergillus fumigatus IIT-004: chitin + H2O -> ? [Sinha 2016]; chitosan + H2O -> D-glucosamine + ? (chitosan with more than 50% degree of acetylation, 9% activity compared to crab shell chitosan chitosan with more than 90% degree of acetylation) [Sinha 2016]; chitosan + H2O -> D-glucosamine + ? (chitosan with more than 60% degree of acetylation, 21% activity compared to crab shell chitosan chitosan with more than 90% degree of acetylation) [Sinha 2016]; no activity with flaked chitin, colloidal chitin and cellulose [Sinha 2016]

Protein in Chryseobacterium indologenes / Comamonas koreensis: studied in [Kim 2018]
Substrates and products in Chryseobacterium indologenes / Comamonas koreensis: chitosan + H2O -> ? [Kim 2018]
pH optimum in Chryseobacterium indologenes / Comamonas koreensis: 7 [Kim 2018]
Temperature optimum in Chryseobacterium indologenes / Comamonas koreensis: 30 °C (assay at) [Kim 2018]
Application in Chryseobacterium indologenes / Comamonas koreensis: synthesis (production of N-acetylglucosamine from chitosan by enzymatic degradation) [Kim 2018]
Names used in Chryseobacterium indologenes / Comamonas koreensis: exo-chitosanase [Kim 2018]

Protein in Aspergillus oryzae IAM2660: studied in [Zhang 2000]
Substrates and products in Aspergillus oryzae IAM2660: chitohexaose + H2O -> D-glucosamine + ? (chitohexaose is hydrolyzed to chitopentaose + D-glucosamine at the beginning, and then the resulting chitopentaose changes successively to a smaller chitooligosaccharide with concomitant brelease of D-glucosamine) [Zhang 2000]; chitosan + H2O -> D-glucosamine + ? (only glucosamine is produced as final product after prolonged reaction) [Zhang 2000]; glycol chitosan + H2O -> ? (4% of the activity with chitosan) [Zhang 2000]

Protein in Penicillium decumbens CFRNT15: screening of natural sources and isolation and identification of Penicillium decumbens strain CFRNT15 with exo-beta-D-glucosaminidase activity [Nidheesh 2015]
Natural substrates and products in Penicillium decumbens CFRNT15: the enzyme acts on beta-1,4-linkage of chitosan from its non-reducing end and produces D-glucosamine as the exclusive end product [Nidheesh 2015]
Substrates and products in Penicillium decumbens CFRNT15: preparation of alpha-chitin and chitosan from shrimp processing raw byproducts [Nidheesh 2015]

Protein in Chryseobacterium indologenes HANYOO / Comamonas koreensis HANWOO: studied in [Kim 2018]
Substrates and products in Chryseobacterium indologenes HANYOO / Comamonas koreensis HANWOO: chitosan + H2O -> ? [Kim 2018]

Protein in Aspergillus oryzae FL402: W8E1X9 [Wu 2016]
Substrates and products in Aspergillus oryzae FL402: colloidal chitosan + H2O -> beta-D-glucosamine + ? [Wu 2016]

References:
[Zhang 2000] Zhang, X.Y.; Dai, A.L.; Zhang, X.K.; Kuroiwa, K.; Kodaira, R.; Shimosaka, M.; Okazaki, M. Purification and characterization of chitosanase and exo-beta-D-glucosaminidase from a Koji mold, Aspergillus oryzae IAM2660 (2000), Biosci. Biotechnol. Biochem., 64, 1896-1902.
[Uchida 1997] Uchida, Y.; Takeda, H.; Ohkuma, A.; Seki, K. Purification and properties of exo-beta-D-glucosaminidase from Penicillium sp. and its applications (1997), Adv. Chitin Sci., 2, 244-249.
[Nogawa 1998] Nogawa, M.; Takahashi, H.; Kashiwagi, A.; Ohshima, K.; Okada, H.; Morikawa, Y. Purification and characterization of exo-beta-D-glucosaminidase from a cellulolytic fungus, Trichoderma reesei PC-3-7 (1998), Appl. Environ. Microbiol., 64, 890-895.
[Ike 2006] Ike, M.; Isami, K.; Tanabe, Y.; Nogawa, M.; Ogasawara, W.; Okada, H.; Morikawa, Y. Cloning and heterologous expression of the exo-beta-D-glucosaminidase-encoding gene (gls93) from a filamentous fungus, Trichoderma reesei PC-3-7 (2006), Appl. Microbiol. Biotechnol., 72, 687-695.
[Matsumura 1999] Matsumura, S.; Yao, E.; Toshima, K. One-step preparation of alkyl beta-D-glucosaminide by the transglycosylation of chitosan and alcohol using purified exo-beta-D-glucosaminidase (1999), Biotechnol. Lett., 21, 451-456.
[Tanaka 2003] Tanaka, T.; Fukui, T.; Atomi, H.; Imanaka, T. Characterization of an exo-beta-D-glucosaminidase involved in a novel chitinolytic pathway from the hyperthermophilic archaeon Thermococcus kodakaraensis KOD1 (2003), J. Bacteriol., 185, 5175-5181.
[Ji 2003] Ji, J.H.; Yang, J.S.; Hur, J.W. Purification and characterization of the exo-beta -D-glucosaminidase from Aspergillus flavus IAM2044 (2003), J. Microbiol. Biotechnol., 13, 269-275.
[Jung 2006] Jung, W.J.; Kuk, J.H.; Kim, K.Y.; Jung, K.C.; Park, R.D. Purification and characterization of exo-beta-D-glucosaminidase from Aspergillus fumigatus S-26 (2006), Protein Expr. Purif., 45, 125-131.
[Li 2009] Li, S.; Wang, C.; Xia, W. Expression, purification, and characterization of exo-beta-D-glucosaminidase of Aspergillus sp. CJ22-326 from Escherichia coli (2009), Carbohydr. Res., 344, 1046-1049.
[Honda 2011] Honda, Y.; Shimaya, N.; Ishisaki, K.; Ebihara, M.; Taniguchi, H. Elucidation of exo-beta-D-glucosaminidase activity of a family 9 glycoside hydrolase (PBPRA0520) from Photobacterium profundum SS9 (2011), Glycobiology, 21, 503-511.
[Chao 2013] Chao, C.F.; Chen, Y.Y.; Cheng, C.Y.; Li, Y.K. Catalytic function of a newly purified exo-beta-D-glucosaminidase from the entomopathogenic fungus Paecilomyces lilacinus (2013), Carbohydr. Polym., 93, 615-621.
[Nidheesh 2015] Nidheesh, T.; Gaurav Kumar, P.; Suresh, P. Enzymatic degradation of chitosan and production of D-glucosamine by solid substrate fermentation of exo-beta-D-glucosaminidase (exochitosanase) by Penicillium decumbens CFRNT15 (2015), Int. Biodeter. Biodegrad., 97, 97-106.
[Sinha 2016] Sinha, S.; Chand, S.; Tripathi, P. Enzymatic production of glucosamine and chitooligosaccharides using newly isolated exo-beta-D-glucosaminidase having transglycosylation activity (2016), 3 Biotech, 6, 13 .
[Honda 2016] Honda, Y.; Arai, S.; Suzuki, K.; Kitaoka, M.; Fushinobu, S. The crystal structure of an inverting glycoside hydrolase family 9 exo-beta-D-glucosaminidase and the design of glycosynthase (2016), Biochem. J., 473, 463-472 .
[Kim 2018] Kim, T.I.; Lim, D.H.; Baek, K.S.; Jang, S.S.; Park, B.Y.; Mayakrishnan, V. Production of chitinase from Escherichia fergusonii, chitosanase from Chryseobacterium indologenes, Comamonas koreensis and its application in N-acetylglucosamine production (2018), Int. J. Biol. Macromol., 112, 1115-1121 .
[Mine 2017] Mine, S.; Watanabe, M.; Kamachi, S.; Abe, Y.; Ueda, T. The structure of an archaeal beta-glucosaminidase provides insight into glycoside hydrolase evolution (2017), J. Biol. Chem., 292, 4996-5006 .
[Wu 2016] Wu, D.; Wang, L.; Li, Y.; Zhao, S.; Peng, N.; Liang, Y. Heterologous expression and characterization of a thermostable exo-beta-D-glucosaminidase from Aspergillus oryzae (2016), J. Microbiol. Biotechnol., 26, 347-355 .
[Aktuganov 2019] Aktuganov, G.E.; Galimzianova, N.F.; Gilvanova, E.A.; Pudova, E.A.; Kuzmina, L.Y.; Melentiev, A.I.; Safina, V.R. Purification and characterization of exo-beta-1,4-glucosaminidase produced by chitosan-degrading fungus, Penicillium sp. IB-37-2A (2019), World J. Microbiol. Biotechnol., 35, 18 .